One subsystem of Corynebacterium tuberculostearicum strain DSM 44922 (BioModels MODEL2407310001), a genome-scale metabolic model of Corynebacterium tuberculostearicum: 9 reactions and 6 genes.
The model assigns no subsystems; reactions are grouped by the KEGG pathway of their KEGG reaction, so a group may be only a fragment of its pathway.

1. Mannitol-1-phosphate 5-dehydrogenase, EC 1.1.1.17
   D-Mannitol 1-phosphate + NAD+ <-> D-Fructose 6-phosphate + H+ + NADH  (cytosol)
   Rhea 19661, 19662; KEGG R02703; MetaNetX MNXR101311

2. Mannose-6-phosphate isomerase, EC 5.3.1.8
   D-Mannose 6-phosphate <-> D-Fructose 6-phosphate  (cytosol)
   Genes: WP_179387509.1
   KEGG R01819; MetaNetX MNXR101382

3. D sorbitol dehydrogenase  D fructose producing, EC 1.1.1.14, 1.1.1.15
   NAD+ + D-Sorbitol -> D-Fructose + H+ + NADH  (cytosol)
   Genes: WP_179386952.1
   Rhea 33031, 33032; KEGG R00875; MetaNetX MNXR104283

4. Hexokinase (D-fructose:ATP), EC 2.7.1.1, 2.7.1.4
   ATP + D-Fructose -> ADP + D-Fructose 6-phosphate + H+  (cytosol)
   KEGG R00867; MetaNetX MNXR100614

5. Triose-phosphate isomerase, EC 5.3.1.1
   Dihydroxyacetone phosphate <-> Glyceraldehyde 3-phosphate  (cytosol)
   Genes: WP_005328415.1
   Rhea 18585, 18586; KEGG R01015; MetaNetX MNXR104918

6. GDP-mannose phyrophosphatase, EC 3.6.1.-, 3.6.1.21
   GDP-D-mannose + H2O -> GMP + 2 H+ + D-Mannose 1-phosphate  (cytosol)
   Rhea 27978, 27979; KEGG R00881; MetaNetX MNXR100092

7. Mannose 1 phosphate guanylyltransferase, EC 2.7.7.13
   GTP + H+ + D-Mannose 1-phosphate -> GDP-D-mannose + Diphosphate  (cytosol)
   Genes: WP_179387501.1
   Rhea 15229, 15230; KEGG R00885; MetaNetX MNXR101375

8. Mannose-1-phosphate guanylyltransferase (GDP), EC 2.7.7.22
   GDP + H+ + D-Mannose 1-phosphate -> GDP-D-mannose + Phosphate  (cytosol)
   Genes: WP_179387501.1
   Rhea 12905, 12906; KEGG R00883; MetaNetX MNXR101376

9. Phosphomannomutase, EC 5.4.2.8
   D-Mannose 1-phosphate <-> D-Mannose 6-phosphate  (cytosol)
   Genes: WP_005322425.1 or WP_179387358.1
   Rhea 11140, 11141; KEGG R01818; MetaNetX MNXR101729

Genes: WP_179387501.1, WP_179387509.1, WP_005322425.1, WP_179387358.1, WP_179386952.1, WP_005328415.1

Subsystem: Fructose and mannose metabolism